Category: Glucosaminyl (N-acetyl) transferases/xylosyltransferases
Organism: Homo sapiens
Source: HGNC, mainclass

Members (7):
- GCNT1, GCNT2, GCNT3, GCNT4, GCNT7, XYLT1, XYLT2